Caption: The figure shows the electronic energy diagram relative to reactants (SS0) calculated in the gas phase at M06-2X/def2-SVP. The different pathways, originated from each of the SS1 found (A, B, C, and D), are represented by different colors: in light blue is the A-pathway originated from SS1A, in pink is the B-pathway originated from SS1B, in green is the C-pathway originated from SS1C, in dark blue is the pathway originated from SS1D, and in red is represented the DIM-pathway (dimerization pathway) obtained from the dimerization of SS1C. All the structures (SS or TS) are also labeled with a number corresponding to their position in the respective pathway and with a subscripted letter emphasizing the pathway; for example, SS4C is the fourth SS in the C-pathway. When a TS connects two different pathways, so it is labeled with both letters from both pathways; for example, TS2CD is a transition state (TS) that connects both the pathways C and D. The double cone represents possible conical intersection (CI)
Paper: Exploring the Mechanism
of Ammonium Dinitramide Synthesis
through DFT Calculations. Letícia M. S. V. Queiroz, et al. ACS Omega. 2025 Aug 30;10(36). PMC12444511, F3
Pathway figure: Figure shows the electronic energy diagram relative to reactants (SS0) calculated in the gas phase at M06-2X/def2-SVP
